One subsystem of iKS1317 (BioModels BIOMD0000001087), a genome-scale metabolic model of an unnamed organism: 14 reactions and 19 genes.
The model assigns no subsystems; reactions are grouped by the KEGG pathway of their KEGG reaction, so a group may be only a fragment of its pathway.

reaction | equation | compartment | EC | gene rule | PMID
1-hydroxy-2-methyl-2-(E)-butenyl 4-diphosphate reductase (dmpp) | 1-hydroxy-2-methyl-2-(E)-butenyl 4-diphosphate + H+ + NADH => Dimethylallyl diphosphate + H2O + NAD+ | cytoplasm | 1.17.7.4 | ispH | -
dimethylallyltranstransferase | Dimethylallyl diphosphate + Isopentenyl diphosphate => Geranyl diphosphate + Diphosphate | cytoplasm | 2.5.1.1 | SCO0185 or SCF73.12c or SCO0568 or SCO5250 or SC6A5.12 | -
geranyltranstransferase | Geranyl diphosphate + Isopentenyl diphosphate => Farnesyl diphosphate + Diphosphate | cytoplasm | 2.5.1.10 | SCO0185 or SCF73.12c or SCO0568 or SCO5250 or SC6A5.12 | -
farnesyltranstransferase | Farnesyl diphosphate + Isopentenyl diphosphate => Geranylgeranyl diphosphate + Diphosphate | cytoplasm | 2.5.1.29 | SCO0185 or SCF73.12c or SCO0568 or SCO5250 or SC6A5.12 | -
Undecaprenyl diphosphate synthase | Farnesyl diphosphate + 8 Isopentenyl diphosphate => 8 Diphosphate + Undecaprenyl diphosphate | cytoplasm | 2.5.1.31 | SCO2509 | -
isopentenyl-diphosphate D-isomerase | Isopentenyl diphosphate <=> Dimethylallyl diphosphate | cytoplasm | 5.3.3.2 | SC5F2A.33c | -
1-deoxy-D-xylulose 5-phosphate synthase | Glyceraldehyde 3-phosphate + H+ + Pyruvate => CO2 + 1-deoxy-D-xylulose 5-phosphate | cytoplasm | 2.2.1.7 | SCO6013 or SC6A5.17 | -
1-deoxy-D-xylulose reductoisomerase | 1-deoxy-D-xylulose 5-phosphate + H+ + NADPH => 2-C-methyl-D-erythritol 4-phosphate + NADP+ | cytoplasm | 1.1.1.267 | SCO5694 | -
2-C-methyl-D-erythritol 4-phosphate cytidylyltransferase | 2-C-methyl-D-erythritol 4-phosphate + CTP + H+ => 4-(cytidine 5'-diphospho)-2-C-methyl-D-erythritol + Diphosphate | cytoplasm | 2.7.7.60 | ispD | -
4-(cytidine 5'-diphospho)-2-C-methyl-D-erythritol kinase | 4-(cytidine 5'-diphospho)-2-C-methyl-D-erythritol + ATP => 2-phospho-4-(cytidine 5'-diphospho)-2-C-methyl-D-erythritol + ADP + H+ | cytoplasm | 2.7.1.148 | SCE66.27c | -
2-C-methyl-D-erythritol 2,4-cyclodiphosphate synthase | 2-phospho-4-(cytidine 5'-diphospho)-2-C-methyl-D-erythritol => 2-C-methyl-D-erythritol 2,4-cyclodiphosphate + CMP | cytoplasm | 4.6.1.12 | ispF | -
1-hydroxy-2-methyl-2-(E)-butenyl 4-diphosphate reductase (ipdp) | 1-hydroxy-2-methyl-2-(E)-butenyl 4-diphosphate + H+ + NADH => H2O + Isopentenyl diphosphate + NAD+ | cytoplasm | 1.17.1.2 | ispH | -
isopentenyl-diphosphate:ferredoxin oxidoreductase | 2 Reduced ferredoxin + 1-hydroxy-2-methyl-2-(E)-butenyl 4-diphosphate + 2 H+ <=> 2 Oxidized ferredoxin + H2O + Isopentenyl diphosphate | cytoplasm | 1.17.7.4 | ispH | -
acetyl-CoA C-acetyltransferase | 2 Acetyl-CoA <=> Acetoacetyl-CoA + CoA | cytoplasm | 2.3.1.9 | SCE25.20 or SCD35.09 or SC8F4.03 or SC5F2A.14 or SC6A5.37 | -

Subsystem: Terpenoid backbone biosynthesis